Lactate-induced effects on bovine granulosa cells are mediated via PKA signaling
Lactate-induced effects on bovine granulosa cells are mediated via PKA signaling. Anja Baufeld, et al. Cell Tissue Res. 2022;388(2):471-477. PMC9035423, F4

Suggested signaling model of l-lactate action in bovine GCs. As a first essential step, l-lactate crosses the cell membrane via specific transporters (MCTs, see Baufeld and Vanselow , ). Specific effects on gene expression are then mediated by the PKA pathway thus supporting the LH initiated folliculo-luteal transition

Possible Homo sapiens genes, matched automatically to the figure's text: CYP19A1, FSHR, LHCGR, RGS2, VNN2
